Pathway figure: Generic schema for the cytokine/adaptor/MAPK signaling paradigm
Paper: AIP1: a new player in TNF signaling. M. Eugenia Guicciardi, et al. J Clin Invest. 2003 Jun 15;111(12):1813-1815. PMC161430, F1
Automatic matches of the figure's words to Homo sapiens gene names (unchecked): SKP1

Caption: (a) Generic schema for the cytokine/adaptor/MAPK signaling paradigm. Cytokines, such as TNF-α, trigger oligomerization of their enzymatically inactive cognate receptors. The conformational change in the receptor complex following ligand binding facilitates recruitment of adaptor proteins. These adaptor proteins within the receptor complex interact directly or indirectly with upstream kinases (MAPKKK) permitting their activation with subsequent phosphorylation and activation of downstream kinases (MAPKK/MAPK). (b) Model of TNF-α signaling pathway through TRAF2/ASK1 employing the cytokine/adaptor/MAPK paradigm. Triggering of TNF-R1 leads to recruitment of the adaptor TRAF2, and concomitant activation of an unknown phosphatase via a mechanism yet to be identified. TRAF2 mediates the association of ASK1 with the newly identified Ras-GAP AIP1, which facilitates the release of ASK1 from its endogenous inhibitor 14-3-3. Disruption of the ASK1/14-3-3 complex and de-phosphorylation of ASK1 by the unknown phosphatase result in the activation of ASK1. ASK1, in turn, activates JNK via an MKK4- or MKK6-dependent pathway. Activation of JNK positively regulates the apoptotic machinery by transcription-dependent (i.e., activation of the transcription factor AP-1) and transcription-independent (i.e., phosphorylation and activation of proapototic Bcl-2 proteins Bim and Bmf) mechanisms. P, phosphate.
